L-isoleucine biosynthesis in Mycobacterium bovis (strain ATCC BAA-935 / AF2122/97)

Class: Amino-acid biosynthesis

Sub-pathway: 2-oxobutanoate from L-threonine
Step 1 of 1: L-threonine dehydratase biosynthetic IlvA, gene ilvA (BQ2027_MB1585), UniProt P66898, EC 4.3.1.19
  L-threonine = 2-oxobutanoate + NH4(+) [RHEA:22108]
  Cofactors: pyridoxal 5'-phosphate

Sub-pathway: L-isoleucine from 2-oxobutanoate
Step 1 of 4: Acetolactate synthase, gene ilvB (BQ2027_MB3028C), UniProt P0A623, EC 2.2.1.6
  2 pyruvate + H(+) = (2S)-2-acetolactate + CO2 [RHEA:25249]
  Cofactors: Mg(2+), thiamine diphosphate
Step 1 of 4: Probable acetolactate synthase, gene ilvG (BQ2027_MB1851), UniProt P66947, EC 2.2.1.6
  2 pyruvate + H(+) = (2S)-2-acetolactate + CO2 [RHEA:25249]
  Cofactors: Mg(2+), thiamine diphosphate
Step 1 of 4: Acetolactate synthase small subunit, gene ilvH (BQ2027_MB3027C), UniProt P65162, EC 2.2.1.6
  2 pyruvate + H(+) = (2S)-2-acetolactate + CO2 [RHEA:25249]
Step 2 of 4: Ketol-acid reductoisomerase (NADP(+)), gene ilvC (BQ2027_MB3026C), UniProt P65150, EC 1.1.1.86
  (2R)-2,3-dihydroxy-3-methylbutanoate + NADP(+) = (2S)-2-acetolactate + NADPH + H(+) [RHEA:22068]
  (2R,3R)-2,3-dihydroxy-3-methylpentanoate + NADP(+) = (S)-2-ethyl-2-hydroxy-3-oxobutanoate + NADPH + H(+) [RHEA:13493]
  Cofactors: Mg(2+)
  Evidence for the pathway: by sequence model
Step 3 of 4: Dihydroxy-acid dehydratase, gene ilvD (BQ2027_MB0195C), UniProt P65155, EC 4.2.1.9
  (2R)-2,3-dihydroxy-3-methylbutanoate => 3-methyl-2-oxobutanoate + H2O [RHEA:24809]
  (2R,3R)-2,3-dihydroxy-3-methylpentanoate => (S)-3-methyl-2-oxopentanoate + H2O [RHEA:27694]
  Cofactors: [2Fe-2S] cluster, Mg(2+)
  Function: Functions in the biosynthesis of branched-chain amino acids. Catalyzes the dehydration of (2R,3R)-2,3-dihydroxy-3-methylpentanoate (2,3-dihydroxy-3-methylvalerate) into 2-oxo-3-methylpentanoate (2-oxo-3-methylvalerate) and of (2R)-2,3-dihydroxy-3-methylbutanoate (2,3-dihydroxyisovalerate) into 2-oxo-3-methylbutanoate (2-oxoisovalerate), the penultimate precursor to L-isoleucine and L-valine, respectively.
  Evidence for the pathway: by sequence model
